Reaction class: P1a-P1b:S0+*-*+O3b:O2b+O2b+O2b-O2b+O2b+O2b
KEGG reaction class RC01311 (atom-type changes at the reaction centre, the different atoms and the matched atoms)

[Substrate-product pairs]
* Parathion / Paraoxon

[Reactions]
* Parathion + [Reduced NADPH---hemoprotein reductase] + Oxygen <=> Paraoxon + [Oxidized NADPH---hemoprotein reductase] + Sulfur + H2O (R05259)
* Parathion <=> Paraoxon (R08579)

[Pathways]
* Aminobenzoate degradation (rn00627)
* Microbial metabolism in diverse environments (rn01120)

[Orthologs]
* cytochrome P450 / NADPH-cytochrome P450 reductase [EC:1.14.14.1 1.6.2.4] (K14338)
